Tricarboxylic acid cycle in Rhodopirellula baltica (strain DSM 10527 / NCIMB 13988 / SH1)

Class: Carbohydrate metabolism

Sub-pathway: succinate from succinyl-CoA (ligase route)
Step 1 of 1: Succinate--CoA ligase [ADP-forming] subunit beta, gene sucC (RB10617), UniProt Q7UKI3, EC 6.2.1.5
  succinyl-CoA + ADP + phosphate => succinate + ATP + CoA [RHEA:17661]
  succinyl-CoA + GDP + phosphate => GTP + succinate + CoA [RHEA:22120]
  Cofactors: Mg(2+)
  Function: Succinyl-CoA synthetase functions in the citric acid cycle (TCA), coupling the hydrolysis of succinyl-CoA to the synthesis of either ATP or GTP and thus represents the only step of substrate-level phosphorylation in the TCA. The beta subunit provides nucleotide specificity of the enzyme and binds the substrate succinate, while the binding sites for coenzyme A and phosphate are found in the alpha subunit.
  Evidence for the pathway: by sequence model
